Reaction: H+ + NADPH + Dimethylglyoxal <-> NADP+ + Acetoin (SABIO-RK)

Candida magnoliae: carbonyl reductase (NADPH) (EC 1.1.1.184), crs1 (Q9C4B3). Source: Purification and characterization of NADPH-dependent carbonyl reductase, involved in stereoselective reduction of ethyl 4-chloro-3-oxobutanoate, from Candida magnoliae (PMID 9532783).
  NADPH + Dimethylglyoxal => NADP+ + Acetoin; rate law Michaelis-Menten; pH 7, 37 °C; concentration(NADPH) 0.00032 M, concentration(Dimethylglyoxal) 0.002 M, Vmax 0.002 mol s^-1 g^-1, Km(Dimethylglyoxal) 0.0074 M
Cavia porcellus: L-xylulose reductase (EC 1.1.1.10), DCXR (Q920N9). Source: Molecular characterization of mammalian dicarbonyl/L-xylulose reductase and its localization in kidney (PMID 11882650).
  Dimethylglyoxal + NADPH => Acetoin + NADP+; tissue liver; recombinant; pH 7, 25 °C; kcat/Km(Dimethylglyoxal) 4.6e+04 M^-1 s^-1, kcat 24 s^-1, Km(Dimethylglyoxal) 0.00052 M
  NADP+ + Acetoin => Dimethylglyoxal + NADPH; tissue liver; recombinant; pH 7, 25 °C; kcat 6.9 s^-1, kcat/Km(Acetoin) 530 M^-1 s^-1, Km(Acetoin) 0.013 M
  NADPH + Dimethylglyoxal => Acetoin + NADP+; tissue kidney; recombinant; pH 7, 25 °C; kcat 26 s^-1, kcat/Km(NADPH) 5.2e+06 M^-1 s^-1, Km(NADPH) 5e-06 M
Cupriavidus necator: aldehyde dehydrogenase (NAD+) (EC 1.2.1.3).
  H+ + NADPH + Dimethylglyoxal => NADP+ + Acetoin; rate law Michaelis-Menten; pH 5.8, 30 °C; Km(Dimethylglyoxal) 0.0011 M, concentration(unknown compound) 7e-05 to 0.0002 mg/ml
  NADPH + H+ + Dimethylglyoxal => NADP+ + Acetoin; rate law Michaelis-Menten; pH 5.8, 30 °C; concentration(unknown compound) 7e-05 to 0.0002 mg/ml, Km(NADPH) 5e-05 M
Gallus gallus: alcohol dehydrogenase (NADP+) (EC 1.1.1.2). Source: Isolation and characterization of multiforms of aldehyde reductase in chicken kidney (PMID 6343086).
  NADPH + H+ + Dimethylglyoxal => Acetoin + NADP+; tissue kidney; rate law Michaelis-Menten; pH 6, 25 °C; concentration(NADPH) 8e-05 M, Km(Dimethylglyoxal) 0.0108 M, Vmax 0.000365 mol s^-1 g^-1
  NADPH + H+ + Dimethylglyoxal => NADP+ + Acetoin; tissue kidney; rate law Michaelis-Menten; pH 6, 25 °C; concentration(NADPH) 8e-05 M, Km(Dimethylglyoxal) 0.0012 M, Vmax 8.1e-05 mol s^-1 g^-1
  H+ + NADPH + Dimethylglyoxal => Acetoin + NADP+; tissue kidney; rate law Michaelis-Menten; pH 6, 25 °C; concentration(NADPH) 8e-05 M, Vmax 0.000365 mol s^-1 g^-1, Km(Dimethylglyoxal) 0.0108 M
Gallus gallus: aldehyde reductase (EC 1.1.1.21). Source: Isolation and characterization of multiforms of aldehyde reductase in chicken kidney (PMID 6343086).
  NADPH + H+ + Dimethylglyoxal => Acetoin + NADP+; tissue kidney; rate law Michaelis-Menten; pH 6, 25 °C; concentration(NADPH) 8e-05 M, Vmax 0.0003217 mol s^-1 g^-1, Km(Dimethylglyoxal) 0.0108 M
  H+ + Dimethylglyoxal + NADPH => Acetoin + NADP+; tissue kidney; rate law Michaelis-Menten; pH 6, 25 °C; Km(Dimethylglyoxal) 0.0118 M, concentration(NADPH) 8e-05 M, Vmax 0.0003217 mol s^-1 g^-1
Homo sapiens: L-xylulose reductase (EC 1.1.1.10), DCXR (Q7Z4W1). Source: Molecular characterization of mammalian dicarbonyl/L-xylulose reductase and its localization in kidney (PMID 11882650).
  Dimethylglyoxal + NADPH => NADP+ + Acetoin; tissue kidney; recombinant; pH 7, 25 °C; kcat/Km(Dimethylglyoxal) 2.1e+04 M^-1 s^-1, Km(Dimethylglyoxal) 7.7e-05 M, kcat 1.6 s^-1
  Dimethylglyoxal + NADPH => Acetoin + NADP+; tissue kidney; recombinant; pH 7, 25 °C; Km(NADPH) 2e-06 M, kcat 1.5 s^-1, kcat/Km(NADPH) 7.5e+05 M^-1 s^-1
  NADPH + Dimethylglyoxal => Acetoin + NADP+; tissue kidney; inhibited by Pyruvate, Octanoate, Hexanoate, Acetoacetate, Propanoate, Butanoate, Heptanoate, Oxaloacetate, Acetate, Pentanoate, Threonate, 3-Hydroxybutyrate
Homo sapiens: carbonyl reductase (NADPH) (EC 1.1.1.184), CBR1 (P16152). Source: Expression, crystallization and preliminary crystallographic analysis of human carbonyl reductase (PMID 7990149).
  NADPH + Dimethylglyoxal => NADP+ + Acetoin; tissue placenta; rate law Michaelis-Menten; recombinant; pH 7; kcat 6.2 s^-1, Km(Dimethylglyoxal) 0.0018 M, concentration(NADPH) 5e-05 M
Homo sapiens: 3alpha-hydroxysteroid dehydrogenase (A-specific) (EC 1.1.1.213), AKR1C2 (P52895). Source: Structural and functional comparison of two human liver dihydrodiol dehydrogenases associated with 3 alpha-hydroxysteroid dehydrogenase activity (PMID 1554355).
  NADPH + H+ + Dimethylglyoxal => NADP+ + Acetoin; tissue liver; rate law Michaelis-Menten; pH 7.4, 25 °C; kcat 0.035 s^-1, Km(Dimethylglyoxal) 3.3e-06 M, concentration(NADPH) 0.0001 M
Homo sapiens: 3alpha-hydroxysteroid dehydrogenase (B-specific) (EC 1.1.1.50), AKR1C4 (P17516). Source: Structural and functional comparison of two human liver dihydrodiol dehydrogenases associated with 3 alpha-hydroxysteroid dehydrogenase activity (PMID 1554355).
  NADPH + Dimethylglyoxal + H+ => NADP+ + Acetoin; tissue liver; rate law Michaelis-Menten; pH 7.4, 25 °C; concentration(NADPH) 0.0001 M, Km(Dimethylglyoxal) 6.5e-06 M, kcat 0.06667 s^-1
Mesocricetus auratus: L-xylulose reductase (EC 1.1.1.10), DCXR (Q91XV4). Source: Molecular characterization of mammalian dicarbonyl/L-xylulose reductase and its localization in kidney (PMID 11882650).
  NADPH + Dimethylglyoxal => NADP+ + Acetoin; tissue liver; recombinant; pH 7, 25 °C; kcat/Km(Dimethylglyoxal) 1.5e+05 M^-1 s^-1, kcat 30 s^-1, Km(Dimethylglyoxal) 0.0002 M
  Acetoin + NADP+ => Dimethylglyoxal + NADPH; tissue liver; recombinant; pH 7, 25 °C; kcat/Km(Acetoin) 2100 M^-1 s^-1, Km(Acetoin) 0.0033 M, kcat 6.9 s^-1
  NADPH + Dimethylglyoxal => NADP+ + Acetoin; tissue kidney; recombinant; pH 7, 25 °C; Km(NADPH) 3e-06 M, kcat 27 s^-1, kcat/Km(NADPH) 9e+06 M^-1 s^-1
  Dimethylglyoxal + NADPH => NADP+ + Acetoin; tissue liver; inhibited by Oxaloacetate, Propanoate, 3-Hydroxybutyrate, Acetoacetate, Hexanoate, Pyruvate, Octanoate, Pentanoate, Threonate, Heptanoate, Acetate, Butanoate
Mus musculus: With NAD(+) or NADP(+) as acceptor (EC 1.1.1). Source: Mouse liver dihydrodiol dehydrogenases. Identity of the predominant and a minor form with 17 beta-hydroxysteroid dehydrogenase and aldehyde reductase (PMID 3276326).
  NADPH + H+ + Dimethylglyoxal => NADP+ + Acetoin; tissue liver; pH 6, 25 °C; Vmax 0.0003967 mol s^-1 g^-1, concentration(NADPH) 8e-05 M, Km(Dimethylglyoxal) 0.005 M
Mus musculus: With NAD(+) or NADP(+) as acceptor (EC 1.1.1), Akr1c21 (Q91WR5). Source: Mouse liver dihydrodiol dehydrogenases. Identity of the predominant and a minor form with 17 beta-hydroxysteroid dehydrogenase and aldehyde reductase (PMID 3276326).
  H+ + NADPH + Dimethylglyoxal => Acetoin + NADP+; tissue liver; pH 6, 25 °C; Vmax 3.883e-05 mol s^-1 g^-1, Km(Dimethylglyoxal) 1.4e-05 M, concentration(NADPH) 8e-05 M
Mus musculus: L-xylulose reductase (EC 1.1.1.10), Dcxr (Q91X52). Source: Molecular characterization of mammalian dicarbonyl/L-xylulose reductase and its localization in kidney (PMID 11882650).
  NADPH + Dimethylglyoxal => Acetoin + NADP+; tissue kidney; recombinant; pH 7, 25 °C; Km(Dimethylglyoxal) 0.00067 M, kcat 41 s^-1, kcat/Km(Dimethylglyoxal) 6.1e+04 M^-1 s^-1
  Acetoin + NADP+ => Dimethylglyoxal + NADPH; tissue kidney; recombinant; pH 7, 25 °C; kcat 3 s^-1, kcat/Km(Acetoin) 330 M^-1 s^-1, Km(Acetoin) 0.009 M
  Dimethylglyoxal + NADPH => NADP+ + Acetoin; tissue kidney; recombinant; pH 7, 25 °C; Km(NADPH) 5e-06 M, kcat/Km(NADPH) 6.8e+06 M^-1 s^-1, kcat 34 s^-1
  NADPH + Dimethylglyoxal => NADP+ + Acetoin; tissue kidney; inhibited by Hexanoate, Pyruvate, Heptanoate, Pentanoate, Acetate, Threonate, Propanoate, Oxaloacetate, 3-Hydroxybutyrate, Octanoate, Butanoate, Acetoacetate; IC50(Acetic acid) 0.01 M, IC50(3-Hydroxybutyrate) 0.0032 M, IC50(Pyruvic acid) 0.0015 M, IC50(Threonate) 0.00088 M, IC50(Oxaloacetic acid) 0.0025 M, IC50(Pentanoic acid) 0.00038 M, IC50(Acetoacetic acid) 0.0054 M, IC50(Butanoate) 5e-05 M, IC50(Propionic acid) 0.00017 M, IC50(Octanoic acid) 0.004 M, IC50(Heptanoate) 0.002 M, IC50(Hexanoic acid) 0.0011 M
Mus musculus: 3alpha-hydroxysteroid dehydrogenase (B-specific) (EC 1.1.1.50). Source: Purification and characterization of NADP+-dependent 3 alpha-hydroxysteroid dehydrogenase from mouse liver cytosol (PMID 3170514).
  Dimethylglyoxal + H+ + NADPH => NADP+ + Acetoin; tissue liver; rate law Michaelis-Menten; pH 7, 25 °C; Vmax/Km(Dimethylglyoxal) 0.03583 katal M^-1 g^-1, concentration(NADPH) 7.5e-05 M, Km(Dimethylglyoxal) 0.0008 M, Vmax 2.867e-05 mol s^-1 g^-1
Mus musculus: Succinic semialdehyde reductase (EC 1.1.1.n11), Akr7a2 (Q8CG76). Source: Characterisation of a novel mouse liver aldo-keto reductase AKR7A5 (PMID 12123834).
  H+ + NADPH + Dimethylglyoxal => NADP+ + Acetoin; tissue liver; rate law Michaelis-Menten; recombinant; pH 6.6, 25 °C; concentration(unknown compound) 0.01 mg/ml, kcat/Km(Dimethylglyoxal) 32.67 M^-1 s^-1, concentration(Dimethylglyoxal) 0.02921 to 0.3505 M, Km(Dimethylglyoxal) 0.05842 ± 0.01641 M, kcat 1.9 ± 0.01667 s^-1, concentration(NADPH) 0.0002 M
Rattus norvegicus: L-xylulose reductase (EC 1.1.1.10), Dcxr (Q920P0). Source: Molecular characterization of mammalian dicarbonyl/L-xylulose reductase and its localization in kidney (PMID 11882650).
  Dimethylglyoxal + NADPH => Acetoin + NADP+; tissue kidney; recombinant; pH 7, 25 °C; kcat 25 s^-1, Km(Dimethylglyoxal) 0.0011 M, kcat/Km(Dimethylglyoxal) 2.3e+04 M^-1 s^-1
  NADP+ + Acetoin => NADPH + Dimethylglyoxal; tissue kidney; recombinant; pH 7, 25 °C; kcat/Km(Acetoin) 810 M^-1 s^-1, Km(Acetoin) 0.0069 M, kcat 5.6 s^-1
  NADPH + Dimethylglyoxal => NADP+ + Acetoin; tissue kidney; recombinant; pH 7, 25 °C; Km(NADPH) 7e-06 M, kcat/Km(NADPH) 3.57e+06 M^-1 s^-1, kcat 25 s^-1
  NADPH + Dimethylglyoxal => NADP+ + Acetoin; tissue kidney; inhibited by Oxaloacetate, Threonate, Pentanoate, Hexanoate, Heptanoate, 3-Hydroxybutyrate, Acetoacetate, Butanoate, Acetate, Propanoate, Octanoate, Pyruvate; IC50(3-Hydroxybutyrate) 0.002 M, IC50(Oxaloacetic acid) 0.0059 M, IC50(Hexanoic acid) 0.00042 M, IC50(Acetoacetic acid) 0.0025 M, IC50(Butanoate) 5.2e-05 M, IC50(Octanoic acid) 0.013 M, IC50(Threonate) 0.0019 M, IC50(Acetic acid) 0.008 M, IC50(Pentanoic acid) 0.0005 M, IC50(Heptanoate) 0.0025 M, IC50(Pyruvic acid) 0.001 M, IC50(Propionic acid) 0.00013 M
Rattus norvegicus: L-xylulose reductase (EC 1.1.1.10), Dcxr (Q920P0). Source: Identification of amino acid residues involved in substrate recognition of L-xylulose reductase by site-directed mutagenesis (PMID 12604240).
  Dimethylglyoxal + NADPH => NADP+ + Acetoin; inhibited by Butanoate; recombinant; pH 7, 25 °C; IC50(Butanoate) 5.2e-05 M, Vmax 0.00115 katal g^-1, Km(Dimethylglyoxal) 0.00078 M
  NADPH + Dimethylglyoxal => NADP+ + Acetoin; inhibited by Butanoate; Km(Diacetyl) 0.0062 M, IC50(Butyric acid) 0.000728 M, Vmax 0.0004833 katal g^-1
  NADPH + Dimethylglyoxal => NADP+ + Acetoin; inhibited by Butanoate; Vmax 0.0009834 katal g^-1, Km(Diacetyl) 0.0012 M, IC50(Butyric acid) 7.3e-05 M
  Dimethylglyoxal + NADPH => NADP+ + Acetoin; inhibited by Butanoate; Km(Diacetyl) 0.011 M, IC50(Butyric acid) 0.00033 M, Vmax 0.001083 katal g^-1
  NADPH + Dimethylglyoxal => Acetoin + NADP+; inhibited by Butanoate; IC50(Butyric acid) 0.0002 M, Km(Diacetyl) 0.0096 M, Vmax 0.003817 katal g^-1
  Dimethylglyoxal + NADPH => Acetoin + NADP+; inhibited by Butanoate; IC50(Butyric acid) 0.0004 M, Km(Diacetyl) 0.0026 M, Vmax 0.001783 katal g^-1
  Dimethylglyoxal + NADPH => NADP+ + Acetoin; inhibited by Butanoate; Vmax 0.0033 katal g^-1, Km(Diacetyl) 0.0052 M, IC50(Butyric acid) 0.00039 M
  Dimethylglyoxal + NADPH => Acetoin + NADP+; inhibited by Butanoate; IC50(Butyric acid) 0.00084 M, Vmax 0.001933 katal g^-1, Km(Diacetyl) 0.016 M
  NADPH + Dimethylglyoxal => NADP+ + Acetoin; Vmax 0.003417 katal g^-1, Km(Diacetyl) 0.0027 M
  NADPH + Dimethylglyoxal => Acetoin + NADP+; inhibited by Butanoate; Km(Diacetyl) 0.003 M, Vmax 0.001217 katal g^-1, IC50(Butyric acid) 0.000281 M
Rattus norvegicus: sepiapterin reductase (EC 1.1.1.153), Spr (P18297). Source: Carbonyl reductase activity of sepiapterin reductase from rat erythrocytes (PMID 3904835).
  H+ + Dimethylglyoxal + NADPH => Acetoin + NADP+; tissue erythrocyte; rate law Michaelis-Menten; pH 6.4, 25 °C; Vmax 0.000755 ± 4.833e-05 mol s^-1 g^-1, concentration(NADPH) 0.0001 M, Vmax/Km(Dimethylglyoxal) 0.75 l g^-1 s^-1, Km(Dimethylglyoxal) 0.00102 ± 0.00011 M
  H+ + Dimethylglyoxal + NADPH => Acetoin + NADP+; tissue erythrocyte; rate law Michaelis-Menten; pH 6.4, 25 °C; Km(NADPH) 3.36e-06 ± 7.4e-07 M, Vmax 0.000755 ± 4.833e-05 mol s^-1 g^-1, concentration(Dimethylglyoxal) 0.01 M
Rattus norvegicus: sepiapterin reductase (EC 1.1.1.153), Spr (P18297). Source: Sepiapterin reductase exhibits a NADPH-dependent dicarbonyl reductase activity (PMID 6200109).
  H+ + Dimethylglyoxal + NADPH => NADP+ + Acetoin; tissue erythrocyte; rate law Michaelis-Menten; pH 6.4, 25 °C; Km(Dimethylglyoxal) 0.001 M, concentration(NADPH) 0.0001 M, Vmax/Km(Dimethylglyoxal) 0.75 l g^-1 s^-1, Vmax 0.0007517 mol s^-1 g^-1
Trichoderma reesei: glycerol 2-dehydrogenase (NADP+) (EC 1.1.1.156), gld2 (Q0GYU4). Source: Enzymes for the NADPH-dependent reduction of dihydroxyacetone and D-glyceraldehyde and L-glyceraldehyde in the mould Hypocrea jecorina (PMID 16930134).
  Dimethylglyoxal + NADPH + H+ => Acetoin + NADP+; recombinant; pH 7, 30 °C; kcat 88 s^-1, Km(Dimethylglyoxal) 0.013 M, Vmax/Km(Dimethylglyoxal) 6.8e+06 M^-1 s^-1, concentration(NADPH) 0.0004 M, Vmax 0.0025 mol s^-1 g^-1
Trichoderma reesei: glycerol dehydrogenase (NADP+) (EC 1.1.1.72), gld1 (Q0GYU5). Source: Enzymes for the NADPH-dependent reduction of dihydroxyacetone and D-glyceraldehyde and L-glyceraldehyde in the mould Hypocrea jecorina (PMID 16930134).
  H+ + Dimethylglyoxal + NADPH => Acetoin + NADP+; recombinant; pH 7, 30 °C; Vmax/Km(Dimethylglyoxal) 1.3e+04 M^-1 s^-1, concentration(NADPH) 0.0004 M, kcat 12 s^-1, Km(Dimethylglyoxal) 0.0009 M, Vmax 0.00033 mol s^-1 g^-1